Reaction: 3,3',5-triiodo-L-thyronine + 2-aminoprop-2-enoate + 2 H2O = 3-iodo-L-tyrosine + H(+) + 3,5-diiodo-L-tyrosine + H2O2
Mass and charge balanced.

The same reaction in each source database:
- BiGG: 2 H2O H2O + 2-Aminoacrylate + Triiodothyronine = Hydrogen peroxide + 3,5-Diiodo-L-tyrosine + 3-Iodo-L-tyrosine
- KEGG: 3-Iodo-L-tyrosine + 3,5-Diiodo-L-tyrosine + Hydrogen peroxide <=> Triiodothyronine + Dehydroalanine + 2 H2O
- ModelSEED: H2O2 + L-Diiodotyrosine + 3-Iodo-L-tyrosine = 2 H2O + Dehydroalanine + T3
- VMH: Hydrogen peroxide + 3-iodo-L-tyrosine + 3,5-diiodo-L-tyrosine => 2 Water + 2-aminoacrylic acid + 3,3,5-triiodo-L-thyronine

Names: Iodide:hydrogen-peroxide oxidoreductase 3; R03953; Iodide:hydrogen-peroxide oxidoreductase; iodide peroxidase
EC numbers: 1.11.1.8 (iodide peroxidase)
Source identifiers: BiGG IDHPOXOX3, KEGG R03953, ModelSEED rxn02779, VMH IDHPOXOX3
MetaNetX MNXR100793
